TAC1 regulon
Candida albicans SC5314, YEASTRACT+

Systematic name: C5_01840C_A
Product: Tac1p
Targets: 1083 genes: 35 with DNA binding evidence, 1075 with expression evidence, 27 with both
Sign: positive means that the factor raises the gene's expression

EMSA (direct evidence; PMID 15590837). Strain SC5314. Condition: Control. Genes bound (2):
CDR1, CDR2

ChIP (direct evidence; PMID 28807920). Strain SC5314. Condition: YPD. Genes bound (2):
CDR1, CDR2

ChIP (direct evidence; PMID 28807920). Strain SC5314. Condition: 10 mg/L fluphenazine during 15 min. Genes bound (2):
CDR1, CDR2

ChIP (direct evidence; PMID 28807920). Strain SC5314. Condition: Fluphenazine stress during 30 min. Genes bound (1):
CDR1

ChIP (direct evidence; PMID 28807920). Strain SC5314. Condition: Fluphenazine stress during 60 min. Genes bound (1):
CDR1

ChIP (direct evidence; PMID 28807920). Strain SC5314. Condition: Control, YPD, 30.C. Genes positively regulated (1):
CDR1

ChIP (direct evidence; PMID 28807920). Strain SC5314. Condition: Fluphenazinee stress (10 microg/mL for 15 min). Genes positively regulated (2):
CDR1, CDR2

RT-PCR - wt vs mutant promoter sequence (direct evidence; PMID 28807920). Strain SC5314. Condition: 10 mg/L fluphenazine. Genes positively regulated (2):
CDR1, CDR2

ChIP (direct evidence; PMID 30104273). Strain SN152. Condition: Farnesol stess (50 microM). Genes bound (2):
CDR1, CDR2

ChIP (direct evidence; PMID 30104273). Strain SN152. Condition: Control. Genes bound (1):
CDR2

Chip-on-chip (direct evidence; PMID 17905926). Strain SC5314. Condition: Control. Genes bound (35):
ATF1, IFD1, C1_10280C_A, ENT2, C2_05570C_A, C2_07440C_A, C2_08100W_A, C4_05810W_A, C5_00390C_A, C5_00750C_A, GPX31, C6_00920W_A, C6_01780C_A, C6_01870C_A, C6_02560W_A, C7_00770W_A, C7_02140W_A, C7_04090C_A, CDR1, CDR2, CR_05860W_A, CR_09100C_A, CR_10280W_A, ERG1, GPD2,
HRQ2, IFE1, IFU5, LCB4, MNT1, OSM2, PDR16, PEX11, RTA3, ZCF8

Microarray analysis - WT vs TF Deletion (indirect evidence; PMID 15590837). Strain CAF2-1. Condition: Each strain was pregrown overnight in 5 ml of YEPD with constant agitation at 30°C. Strains were exposed for 20 min to 10 μg of fluphenazine. Genes positively regulated (18):
ADH1, ADH2, C1_10360C_A, C5_03880C_A, CDR1, CDR2, CR_07170W_A, CWH8, DBR1, FBA1, GPM1, GPX1, GRP2, HSP12, MNN2, PDC11, RTA3, VPH2

Microarray analysis - WT vs TF Deletion (indirect evidence; PMID 15590837). Strain CAF2-1. Condition: Each strain was pregrown overnight in 5 ml of YEPD with constant agitation at 30°C. Strains were exposed for 20 min to 10 μg of fluphenazine. Genes negatively regulated (8):
ALD5, C1_06430C_A, C3_05060W_A, SYF1, C7_02370W_A, LYS1, NGG1, RCT1

Microarray analysis - wt vs TF mutant (indirect evidence; PMID 15590837). Strain SC5314. Condition: Control. Genes positively regulated (3):
CDC23, CR_03250C_A, CR_09670C_A

Northern blot - wt vs TF mutant (indirect evidence; PMID 15590837). Strain SC5314. Condition: Fluphenazine. Genes positively regulated (2):
CDR1, CDR2

lacZ - wt vs TF mutant (indirect evidence; PMID 15590837). Strain SC5314. Condition: Fluphenazine. Genes positively regulated (2):
CDR1, CDR2

Western blot - wt vs TF mutant (indirect evidence; PMID 17693596). Strain SC5314. Condition: Fluphenazine. Genes positively regulated (2):
CDR1, CDR2

Northern blot - wt vs TF mutant (indirect evidence; PMID 17897373). Strain SC5314. Condition: Control. Genes positively regulated (3):
CDR1, CDR2, PDR16

Northern blot - wt vs TF mutant (indirect evidence; PMID 20086148). Strain SC5314. Condition: Control. Genes positively regulated (2):
CDR1, CDR2

Western blot - wt vs TF mutant (indirect evidence; PMID 21136999). Strain SC5314. Condition: Control. Genes positively regulated (5):
ADH1, C1_03510C_A, C2_07630C_A, GPX1, SNZ1

Western blot - wt vs TF mutant (indirect evidence; PMID 21980509). Strain SC5314. Condition: Fluphenazine. Genes positively regulated (1):
CDR2

RT-PCR - wt vs TF mutant (indirect evidence; PMID 24243794). Strain SC5314. Condition: Control. Genes positively regulated (1):
CDR2

Western blot - wt vs TF mutant (indirect evidence; PMID 24243794). Strain SC5314. Condition: Fluphenazine. Genes positively regulated (1):
CDR2

RT-PCR - wt vs TF mutant (indirect evidence; PMID 24659578). Strain SC5314. Condition: Control. Genes negatively regulated (1):
ERG11

RT-PCR - wt vs TF mutant (indirect evidence; PMID 28745020). Strain CAF4-2. Condition: Control, YPD, 30.C. Genes positively regulated (1):
RTA3

RT-PCR - wt vs TF mutant (indirect evidence; PMID 28745020). Strain CAF4-2. Condition: YPD + 10 microg/ml fluphenazine for 30 min. Genes positively regulated (1):
RTA3

RT-PCR - wt vs TF mutant (indirect evidence; PMID 28745020). Strain CAF4-2. Condition: YPD + 5 microg/ml miltefosine for 120 min. Genes positively regulated (1):
RTA3

RT-PCR - wt vs TF mutant (indirect evidence; PMID 28807920). Strain SC5314. Condition: YPD. Genes positively regulated (3):
CDR1, CDR2, RTA3

RT-PCR - wt vs TF mutant (indirect evidence; PMID 28807920). Strain SC5314. Condition: 20 mg/L fluphenazine during 30 min. Genes positively regulated (3):
CDR1, CDR2, RTA3

RT-PCR - wt vs TF mutant (indirect evidence; PMID 28807920). Strain SC5314. Condition: Fluphenazine stress. Genes positively regulated (2):
CDR1, CDR2

RT-PCR - wt vs TF mutant (indirect evidence; PMID 28807920). Strain SC5314. Condition: Control, YPD, 30.C. Genes positively regulated (3):
CDR1, CDR2, RTA3

RT-PCR - wt vs TF mutant (indirect evidence; PMID 28807920). Strain SC5314. Condition: Fluphenazinee stress (20 microg/mL for 30 min). Genes positively regulated (3):
CDR1, CDR2, RTA3

Western blot - wt vs TF mutant (indirect evidence; PMID 28807920). Strain SC5314. Condition: YPD. Genes positively regulated (1):
CDR1

Western blot - wt vs TF mutant (indirect evidence; PMID 28807920). Strain SC5314. Condition: 20 mg/L fluphenazine during 30 min. Genes positively regulated (1):
CDR1

Western blot - wt vs TF mutant (indirect evidence; PMID 28807920). Strain SC5314. Condition: Control, YPD, 30.C. Genes positively regulated (1):
CDR1

Western blot - wt vs TF mutant (indirect evidence; PMID 28807920). Strain SC5314. Condition: Fluphenazinee stress (20 microg/mL for 30 min). Genes positively regulated (1):
CDR1

RT-PCR - wt vs TF overexpression (indirect evidence; PMID 28807920). Strain SC5314. Condition: YPD. Genes positively regulated (3):
CDR1, CDR2, RTA3

RT-PCR - wt vs TF mutant (indirect evidence; PMID 30104273). Strain SN152. Condition: 1-Dodecanol stress (50 microM). Genes positively regulated (2):
CDR1, CDR2

RT-PCR - wt vs TF mutant (indirect evidence; PMID 30104273). Strain SN152. Condition: Farnesol stess (50 microM). Genes positively regulated (2):
CDR1, CDR2

RT-PCR - wt vs TF mutant (indirect evidence; PMID 30104273). Strain SN152. Condition: Fluphenazinee stress (25 microM). Genes positively regulated (3):
CDR1, CDR2, RTA3

Western blot - wt vs TF mutant (indirect evidence; PMID 30104273). Strain SN152. Condition: Farnesol stess (50 microM). Genes positively regulated (1):
CDR1

Western blot - wt vs TF mutant (indirect evidence; PMID 30104273). Strain SN152. Condition: Fluphenazinee stress (25 microM). Genes positively regulated (1):
CDR1

RT-PCR - wt vs TF mutant (indirect evidence; PMID 31736226). Strain Unspecified. Condition: Control, YPD, 30.C. Genes positively regulated (2):
CDR1, IFU5

RT-PCR - wt vs TF mutant (indirect evidence; PMID 31736226). Strain Unspecified. Condition: 20 ug/mL fluphenazine for 30 min. Genes positively regulated (2):
CDR1, IFU5

RT-PCR - wt vs TF mutant (indirect evidence; PMID 32648240). Strain SN152. Condition: Control, YPD, 30.C. Genes positively regulated (2):
CDR1, CDR2

Western blot - wt vs TF mutant (indirect evidence; PMID 32648240). Strain SN152. Condition: Control, YPD, 30.C. Genes positively regulated (2):
CDR1, CDR2

Western blot - wt vs TF mutant (indirect evidence; PMID 32648240). Strain SN152. Condition: Fluphenazine stress (10 mg/L for 6h). Genes positively regulated (2):
CDR1, CDR2

RNA-seq analysis - TF GOF vs WT (indirect evidence; PMID 40889133). Strain CC16. Condition: Grown overnight in YEPD broth in a shaking incubator at 200 rpm, cultures inoculated to an OD600 = 0.1 and incubated at 37 °C with 200 rpm shaking until an OD600=0.8. Transcription factor gene gain-of-function in a Δtlo strain. Genes positively regulated (563):
AAP1, ACB1, ADAEC, ADH3, ADK1, AGA1, AGC1, AGE3, AHP1, ALS2, ALS4, ALS9, APA2, APE2, APL5, AQY1, ARC18, ARD, ARE2, ARO1, ASR2, ATF1, ATP7, ATX1, AXL1,
BAT22, BBC1, BDF1, BMT4, BUD16, BUD5, BUL4, C1_00700W_A, C1_00810W_A, C1_00980W_A, GAC1, C1_01630W_A, C1_01750W_A, C1_01890C_A, C1_01900C_A, C1_01910W_A, C1_02760W_A, C1_02800W_A, C1_03440C_A, SIP3, C1_03460C_A, C1_03510C_A, C1_03870C_A, C1_03940W_A, C1_03990W_A,
IFD1, C1_04030W_A, C1_04110W_A, C1_04150C_A, C1_04590W_A, C1_05150C_A, C1_05160C_A, C1_05370C_A, C1_05790W_A, C1_06070W_A, C1_06190C_A, C1_06200W_A, C1_06470W_A, C1_06510C_A, C1_06640C_A, C1_06660W_A, C1_06700W_A, C1_07060C_A, C1_07440W_A, ECO1, C1_08490W_A, YPK1, C1_08610C_A, C1_08700W_A, C1_08930C_A,
C1_09000W_A, C1_09770W_A, C1_09980C_A, C1_10140C_A, C1_10280C_A, C1_10360C_A, C1_10410W_A, C1_10520W_A, C1_10630C_A, C1_11080W_A, C1_11100W_A, C1_11110C_A, C1_11270W_A, C1_11800C_A, C1_12280C_A, C1_12370W_A, C1_12540W_A, MMS2, C1_12690C_A, C1_12710C_A, C1_12830C_A, C1_12840W_A, C1_12950W_A, C1_13650C_A, APL1,
C1_14050C_A, C1_14060W_A, C1_14180W_A, C1_14190C_A, C1_14250C_A, C2_00360C_A, C2_01040W_A, ENT2, C2_01450C_A, C2_01740C_A, C2_02390W_A, C2_02670C_A, C2_02800W_A, C2_03110W_A, C2_03170W_A, C2_03260W_A, MNN42, CIS303, C2_04480W_A, C2_04850C_A, C2_05290C_A, C2_05570C_A, C2_05640W_A, C2_06430C_A, C2_06560W_A,
C2_06570C_A, C2_06620W_A, C2_06770W_A, C2_07140W_A, C2_07240C_A, C2_07280W_A, C2_07290W_A, C2_07420W_A, C2_07440C_A, C2_07630C_A, C2_07640W_A, C2_07650C_A, C2_08100W_A, C2_08620W_A, C2_09590C_A, C2_09830C_A, C2_09980W_A, C2_10000C_A, C2_10700C_A, C2_10800W_A, C3_00210C_A, C3_00360W_A, C3_00940W_A, C3_01140W_A, C3_01150C_A,
C3_01420C_A, C3_01440C_A, SCM3, C3_01950C_A, C3_02360C_A, YSY6, C3_02620C_A, C3_03130C_A, C3_03210W_A, C3_03460C_A, C3_03470W_A, C3_03560W_A, C3_03670W_A, C3_03680W_A, C3_03980C_A, C3_04100W_A, C3_04310C_A, C3_04350C_A, C3_04970C_A, C3_05280C_A, C3_05290C_A, C3_06110C_A, C3_06750W_A, C3_06800C_A, IML3,
C3_07050W_A, C3_07130W_A, C3_07280C_A, C3_07450C_A, C3_07940W_A, C4_00050W_A, C4_00060W_A, C4_00380W_A, C4_00530C_A, C4_00590C_A, C4_01140C_A, C4_01430C_A, C4_01840C_A, C4_02040W_A, C4_02200C_A, C4_02430W_A, C4_02680C_A, C4_02860W_A, C4_03000C_A, C4_03090W_A, DNF3, CPD2, C4_03370C_A, C4_03400W_A, C4_03930C_A,
C4_03960W_A, C4_04140W_A, C4_04190C_A, C4_04200C_A, HUB1, C4_05390W_A, C4_05590W_A, C4_05730W_A, C4_05800C_A, C4_05810W_A, C4_05820W_A, C4_06200W_A, C4_06420W_A, SEM1, C4_07140W_A, C4_07210W_A, C5_00030W_A, C5_00090C_A, C5_00100C_A, C5_00140C_A, UBC13, DNF2, C5_00750C_A, C5_01050C_A, C5_01090C_A,
C5_02110W_A, C5_02350C_A, C5_02520W_A, C5_02580W_A, C5_03100C_A, C5_03140C_A, LSM7, C5_03440W_A, C5_03510C_A, C5_03520W_A, C5_03800W_A, C5_03910C_A, C5_04360C_A, C5_04530W_A, C5_04640C_A, C5_04960W_A, C5_05510C_A, C6_00080C_A, C6_00800C_A, GPX31, AIP5, C6_00920W_A, C6_00930C_A, C6_01420C_A, C6_01470W_A,
C6_02160W_A, C6_02210W_A, C6_02310W_A, C6_02480W_A, C6_02580W_A, C6_02940C_A, C6_03050C_A, C6_03280W_A, C6_03290W_A, C6_03620C_A, C6_04080W_A, C6_04100W_A, C6_04400W_A, C6_04410C_A, C7_00340C_A, C7_00380W_A, C7_00590W_A, C7_00760C_A, C7_00770W_A, C7_00850W_A, C7_00920C_A, KEX1, C7_01160C_A, C7_01440W_A, C7_01740C_A,
C7_01940C_A, C7_02140W_A, C7_03370C_A, C7_03820C_A, C7_03830C_A, C7_04090C_A, CAG1, CAS5, CCH1, CDC19, CDC39, CDC54, CDC6, CDR1, CDR2, CEK1, CEK2, CEM1, CHC1, CHK1, CLN3, CMK1, COG4, COX13, COX7,
CRG1, CR_00380W_A, CR_00430C_A, CAB3, CR_01080W_A, CR_01180W_A, CR_02060W_A, CR_02100C_A, CR_02510W_A, CR_02630C_A, CR_02700W_A, CR_02930W_A, CR_03120W_A, CR_03250C_A, CR_03710C_A, CR_04220C_A, CR_04650W_A, INO80, CR_04730W_A, CR_04980C_A, CR_05210W_A, CR_05310W_A, CR_05860W_A, CR_05910W_A, CR_06060W_A,
CR_06070W_A, CR_06770C_A, CR_06850C_A, CR_09010C_A, CR_09100C_A, CR_09240C_A, CR_09460C_A, PRP4, CR_09490W_A, CR_09620C_A, CR_10040W_A, CR_10280W_A, CSH1, CSP37, CTA2, CTA24, CWH43, CWH8, CYK3, CZF1, DAD1, DSE1, EBP7, ECI1, EGD1,
ENG1, ERG2, ETR1, FAA21, FAR1, FBA1, FCA1, FEN12, FGR22, FGR23, FGR41, FMP45, FRE10, FUN31, FUR4, GCS1, GFA1, GIR2, GIT4, GLC3, GLO1, GLO2, GND1, GPM1, GPX3,
GRP2, GST2, GUT2, HAL9, HAP2, HET1, HGT8, HOM6, HRT2, HSP104, HSP12, HSP21, HSX11, IDH1, IFD6, IFE1, IFF4, IFU5, IML2, INO1, INT1, IPK1, IPT1, ISN1, KAP120,
KRE1, LCB4, LSM6, LYS22, LYS5, MCI4, MDH1-1, MDL1, MEC1, MED14, MED17, MED5, MED9, MET18, MET28, MIG1, MIH1, MLC1, MLP1, MNL1, MNN4, MNR2, MOH1, MON2, C5_01700W_A,
MRF1, MRP8, MSO1, MTLA1, MTLA2, MUM2, MYO1, MYO5, NHP6A, NTF2, OBPA, OFR1, OPT1, OSM2, OYE23, OYE32, PAP1, PCL5, PCT1, PDR16, PDR17, PDR6, PEX11, PFK2, PFK26,
PGA13, PGA25, PGI1, PGK1, PHR2, PIKA, PIN3, PIR1, PLB4.5, PLC2, POL30, PRO1, PSF1, PSO2, PST3, PTH2, PTP2, PYC2, QCR7, RAD16, RBK1, RBP1, RFC3, RCH1, RFG1,
RHB1, RHD1, RHD3, RIB3, RIM1, RME1, ROA1, ROD1, ROM2, RPD3, RSN1, RTA3, RTA4, RVS162, SAC6, SAP7, SDH1, SEC13, SEC7, SFL1, SIM1, SIP5, SIS1, SKI2, SKN2,
SKP1, SMD2, SMT3, SMX4, SNF1, SNF2, SNL1, SOL3, SPO11, SRB1, SRR1, SSP96, SSR1, SSU1, STE18, STE2, STE4, STF2, SUC1, SWD2, SWR1, TAC1, TBP1, TDH3, TES1,
TFS1, TIM10, TIM12, TIM9, TLO1, TLO11, TLO13, TLO16, TLO34, TLO5, TLO9, TOM22, TPI1, TPK2, TRX1, TRY6, UGA3, UGA33, UGP1, ULP1, USO1, WH11, WHI3, WOR1, WOR2,
XKS1, XOG1, YCP4, YDC1, YHB4, YMX6, YOR1, YWP1, ZCF13, ZCF17, ZCF31, ZCF32, ZCF39

RNA-seq analysis - TF GOF vs WT (indirect evidence; PMID 40889133). Strain CC16. Condition: Grown overnight in YEPD broth in a shaking incubator at 200 rpm, cultures inoculated to an OD600 = 0.1 and incubated at 37 °C with 200 rpm shaking until an OD600=0.8. Transcription factor gene gain-of-function in a Δtlo strain. Genes negatively regulated (493):
ABP2, ADO1, AGP3, ALD6, ALG1, ALG11, ALG2, ALG5, ALG7, ALK2, ALO1, ALS1, ALS3, ARF3, ARO10, ARO9, ARR3, ASM3, ATO1, ATO5, ATP6, ATP9, AVT1, AXL2, BEM3,
BET2, BMT6, BMT7, C1_00580W_A, C1_00830W_A, C1_01210W_A, C1_01290C_A, C1_01460W_A, C1_02960C_A, C1_03170C_A, C1_03720C_A, BST1, C1_04200C_A, C1_04340C_A, C1_04350C_A, C1_04940C_A, C1_05520W_A, C1_05550C_A, C1_05730W_A, C1_05920W_A, C1_05950C_A, C1_05970W_A, C1_05980W_A, C1_06270W_A, C1_06400C_A,
C1_06480C_A, C1_06500W_A, C1_07050C_A, RTT102, C1_07650W_A, C1_08900W_A, C1_08970W_A, C1_09210C_A, C1_09220W_A, C1_09430W_A, C1_09500W_A, C1_09750W_A, C1_09950C_A, C1_10250C_A, C1_10960W_A, C1_11250W_A, C1_11320C_A, C1_11530C_A, C1_11600W_A, C1_11690W_A, C1_12000C_A, C1_12150C_A, C1_12250C_A, C1_12870C_A, C1_12900W_A,
C1_12990W_A, C1_13000W_A, C1_13250W_A, ATG12, C2_00620C_A, C2_00750W_A, C2_01030W_A, C2_01930C_A, C2_02080W_A, C2_02650C_A, C2_02750C_A, ERI1, C2_03490C_A, C2_03500W_A, C2_03530W_A, C2_03570C_A, C2_04180C_A, C2_04330C_A, C2_04440W_A, C2_05050C_A, C2_05330C_A, C2_05350C_A, C2_05600W_A, C2_05980C_A, C2_06040C_A,
C2_06090W_A, YHC1, C2_06930C_A, C2_06980W_A, C2_06990W_A, C2_07180W_A, C2_07410W_A, C2_07720C_A, C2_08660C_A, C2_08740W_A, C2_08750W_A, C2_09050C_A, C2_09290W_A, RHA1, C2_09550C_A, C2_10130W_A, ECS1, C2_10300C_A, C3_01060W_A, C3_01340W_A, C3_01800C_A, PAL1, C3_01940C_A, PSP2, C3_02270W_A,
C3_02330C_A, C3_02660W_A, C3_02690C_A, C3_02720W_A, C3_02790W_A, C3_03070W_A, C3_03930W_A, C3_04630W_A, C3_04790W_A, C3_05110W_A, C3_05410W_A, C3_05430W_A, C3_05840W_A, C3_05900W_A, C3_05990C_A, C3_06410C_A, C3_06670C_A, C3_06940W_A, C3_06950W_A, C3_06990W_A, C3_07670W_A, C4_00610W_A, C4_00850C_A, C4_01310W_A, C4_01590C_A,
C4_01600C_A, C4_01610C_A, C4_01620C_A, C4_01630C_A, C4_01860C_A, C4_02660W_A, C4_03490C_A, C4_03700W_A, C4_04020C_A, C4_04330C_A, C4_04380C_A, C4_04760C_A, C4_04860W_A, C4_04980W_A, C4_05900C_A, C4_05980C_A, C4_06040W_A, C4_06140C_A, C4_06280C_A, C4_06370C_A, C4_06440C_A, C4_06770W_A, C4_06950W_A, C5_00170W_A, C5_00530W_A,
C5_00550C_A, C5_00850C_A, C5_01070C_A, C5_01150C_A, C5_01160C_A, C5_01190W_A, C5_01290C_A, C5_01430C_A, C5_01440C_A, C5_01470C_A, C5_01590W_A, C5_01730W_A, C5_02060W_A, C5_02810W_A, RUT1, C5_03260C_A, C5_03430W_A, C5_03480C_A, C5_03670C_A, C5_03810C_A, C5_03930C_A, C5_03960W_A, C5_04690C_A, C5_04940W_A, C6_00710W_A,
C6_01400W_A, C6_01780C_A, C6_01940W_A, CMI1, C6_02110W_A, C6_02330W_A, C6_02380W_A, C6_03070C_A, C6_03880W_A, C6_04190C_A, C6_04230W_A, C6_04510C_A, C7_00230W_A, C7_00630C_A, GDA100, C7_01050W_A, C7_01260W_A, C7_01380W_A, C7_01390W_A, C7_01500W_A, C7_01880C_A, C7_01990C_A, C7_02280W_A, C7_03050W_A, C7_03150W_A,
C7_03460W_A, C7_03480W_A, C7_03500W_A, C7_03590C_A, C7_03680W_A, C7_03690W_A, C7_03760W_A, CAN3, CAP1, CBP1, CDC12, CDC24, CDC3, CFL1, CFL11, CHS2, CHS7, CHT2, CLA4, CLG1, COX1, COX2, COX3A, CRZ2, CR_00220W_A,
CR_00420W_A, CR_00700W_A, CR_01220W_A, FRK1, CR_02470W_A, CR_03480W_A, CR_03670W_A, CR_03930C_A, CR_04280C_A, CR_04500C_A, CR_04750W_A, CR_05130C_A, CR_05700C_A, MDM36, CR_05760C_A, CR_05770W_A, CR_05880W_A, CR_06190C_A, CR_06200C_A, CR_06210C_A, CR_06500C_A, CR_06510W_A, ICE2, CR_06790C_A, CR_07220C_A,
CR_07680C_A, CR_07740W_A, CR_07820W_A, CR_07940W_A, CR_08190W_A, SLP3, CR_09060W_A, CR_09070C_A, CR_09110C_A, CR_09350C_A, CR_09410W_A, CR_09570W_A, CR_09840C_A, GNP2, CR_10310W_A, CTR2, DAD3, DAP2, DBF4, DEF1, DIP5, DOG1, DUR32, DUR35, EBP1,
ECE1, EHT1, ENA21, ERG11, ERG25, ERG4, ERG6, ESP1, FAD3, FAV1, FCY2, FCY24, FDH1, FEN1, FET34, FGR2, FLC3, FMA1, FMO1, FMO2, FRP1, FRP3, FRP6, FTH2, FTR1,
FTR2, GAP4, GCA2, GDE1, GIT1, GIT2, GLG2, GNP3, GOA1, GPR1, GPX2, GSL1, GUA1, GUP1, HAC1, HAP3, HGC1, HGT10, HGT13, HGT14, HGT2, HGT6, HIT1, HNM1, HOL2,
HOL4, HOS1, HSP31, HST6, HWP1, HYR1, IDI1, IDP2, IFF3, IFF6, IFF8, IFF9, IHD1, IHD2, IMH3, IRO1, ISY1, JEN2, KAR4, KAR5, KAR9, KCH1, KIP4, KRE62, LIP7,
LYS143, MAE1, MAL2, MAL31, MDG1, MDR1, MEC3, MET1, MKK2, MNN1, MNN10, MNN22, MNN45, MOB2, MPS1, MRV2, MTLALPHA1, MTLALPHA2, MTM1, MXR1, MYO2, NAD2, NAD5, NAG3, NCE102,
NGT1, NPR2, OBPALPHA, OFI1, OPI1, OPT2, OPT4, OPT6, OPY2, OYE2, PAPALPHA, PDC12, PDE1, PEX4, PGA26, PGA32, PGA43, PGA44, PGA54, PGA6, PGA61, PHM7, PHO89, PHR1, PIKALPHA,
PLB2, PRN1, PRN2, PRN3, PRN4, PTH1, PTK2, PUT4, PXA1, PXA2, RAS1, RAX1, RCE1, RFX2, RGS2, RHO3, RIM21, RPL82, RRNL, RRNS, SAL6, SAM2, SAM4, SAP5, SAP6,
SEO1, SFT2, SHE3, SIT1, SKI8, SKN1, SKO1, SMI1B, SNQ2, SNZ1, SOD5, SOG2, SRD1, SRT1, SSY5, SUL2, SUN41, SUR7, TEF4, THI13, THI20, THI6, TIP1, TOS1, TPO4,
TRY3, TRY5, TUB2, UBP13, UGA32, UME6, VAC7, VAM3, VPS41, XUT1, YIM1, YMC2, ZCF20, ZCF23, ZCF35, ZDS1, tR(UCU)4, tV(UAC)1
